AMPK inhibits chREBP transcriptional activation activity

Organism: Homo sapiens
Source: Reactome R-HSA-163680; GO: regulation of fatty acid biosynthetic process (GO:0042304)

AMP-activated protein kinase (AMPK) is a sensor of cellular energy levels. A high cellular ratio of AMP:ATP triggers the phosphorylation and activation of AMPK. Activated AMPK in turn phosphorylates a wide array of target proteins, as shown in the figure below (reproduced from (Hardie et al. 2003), with the permission of D.G. Hardie). These targets include ChREBP (Carbohydrate Response Element Binding Protein), whose inactivation by phosphorylation reduces transcription of key enzymes of the glycolytic and lipogenic pathways.
Evidence (PubMed): 12829246, 11724780, 10698692, 15509864

Part of: Integration of energy metabolism

Steps, following the curated links (steps without a link are placed after those that make their inputs):

1. AMP binds to gamma subunit of AMP kinase heterotrimer
Inputs: AMP + AMPK heterotrimer (inactive)
Outputs: AMPK heterotrimer:AMP
Takes place in: nucleoplasm
At the beginning of this reaction, 1 molecule of 'AMPK heterotrimer (inactive)', and 1 molecule of 'AMP' are present. At the end of this reaction, 1 molecule of 'AMPK heterotrimer:AMP' is present.
This reaction takes place in the 'nucleus'.
Where:
  AMPK heterotrimer (inactive) = complex of PRKAB2, PRKAA2, PRKAG2
  AMPK heterotrimer:AMP = complex of PRKAB2, PRKAA2, AMPK gamma2:AMP
  AMPK gamma2:AMP = complex of PRKAG2, AMP
Evidence (PubMed): 10698692
Leads to: step 2

2. LKB1 phosphorylates the alpha subunit of AMPK heterotrimer
Inputs: AMPK heterotrimer:AMP + ATP
Outputs: ADP + Activated AMPK heterotrimer + H+
Takes place in: nucleoplasm
Catalyst: STK11, protein serine/threonine kinase activity (EC 2.7.11.-)
LKB1 phosphorylates threonine residue 172 of the alpha subunit of the AMPK heterotrimer, activating it. LKB1, a serine/threonine kinase, was first identified as the gene whose mutation is associated with the Peutz-Jeghers familial cancer syndrome. This disease phenotype is consistent with the hypothesis that the interaction between LKB1 and AMPK normally plays a key role in the negative regulation of cell growth (Hardie 2004).
Where:
  Activated AMPK heterotrimer = complex of PRKAB2, AMPK gamma2:AMP, p-T172-PRKAA2
  p-T172-PRKAA2: with O-phospho-L-threonine at 172
Evidence (PubMed): 15509864
Leads to: step 3

3. Phosphorylation of ChREBP at Serine 556 by AMPK
Inputs: ATP + MLXIPL
Outputs: ADP + H+ + p-S556-MLXIPL
Takes place in: nucleoplasm
Catalyst: Activated AMPK heterotrimer, AMP-activated protein kinase activity (EC 2.7.11.1)
Inhibited by: AMP
In the nucleus, activated AMPK phosphorylates serine residue 556 of ChREBP (Carbohydrate Response Element Binding Protein). Phosphorylated ChREBP does not bind to ChRE chromosomal DNA sequence elements and thus loses its ability to promote transcription of genes involved in glycolysis and lipogenesis.
Where:
  p-S556-MLXIPL: with O-phospho-L-serine at 556
Follows, from another pathway: Phosphorylated AMPK binds AMP (in Energy dependent regulation of mTOR by LKB1-AMPK)

4. ADIPOQ trimer binds ADIPOR dimers
Inputs: ADIPOQ trimer [extracellular region] + ADIPOR dimers [plasma membrane]
Outputs: ADIPOQ trimer:ADIPOR dimers [plasma membrane]
Catalyst: ADIPOQ trimer [extracellular region], receptor ligand activity
Adipokines are a group of over 600 bioactive molecules produced by adipose tissue that acts as paracrine and endocrine hormones. These molecules are important in the regulation of diverse processes including appetite control, fat distribution, inflammation, blood pressure, hemostasis and endothelial function. Adipokines may present anti and proinflammatory effects. Cardiovascular diseases (CVDs) can be one of the most important causes of death in diabetics and diabetes can in turn increase the risk of cardiovascular events. Obesity is a chronic condition. It is associated with overproduction of inflammatory adipokines by adipose tissue, which may link obesity to CVD and diabetes (Freitas Lima et al. 2015).
Adiponectin (ADIPOQ, also known as 30-kDa adipocyte complement-related protein ACRP30) is an adipocyte-derived hormone that acts as an antidiabetic and anti-atherogenic adipokine. ADIPOQ blood levels are decreased under conditions of obesity, insulin resistance and type 2 diabetes. ADIPOQ can form a wide range of multimers from trimers to high molecular weight (HMW) multimers (Waki et al. 2003). The trimeric form is shown here. Through binding adiponectin receptor proteins 1 and 2 (ADIPOR1 and 2), ADIPOQ trimer stimulates AMPK phosphorylation and activation in the liver and the skeletal muscle, enhancing glucose and fatty-acid utilisation. ADIPOR1 is abundantly expressed in skeletal muscle, whereas ADIPOR2 is predominantly expressed in the liver (Yamauchi et al. 2003). ADIPORs are thought to function as homo- or hetero-multimers. For simplicity, the combinations annotated here are shown as homodimers. Although ADIPOR1 and 2 are predicted to contain seven transmembrane domains, they are structurally, topologically and functionally distinct from GPCRs.
Where:
  ADIPOQ trimer = complex of 3 ADIPOQ
  ADIPOR dimers = any of ADIPOR1 dimer, ADIPOR2 dimer, ADIPOR1:ADIPOR2
  ADIPOR1 dimer = complex of 2 ADIPOR1
  ADIPOR2 dimer = complex of 2 ADIPOR2
  ADIPOR1:ADIPOR2 = complex of ADIPOR2, ADIPOR1
  ADIPOQ trimer:ADIPOR dimers = complex of ADIPOQ trimer, ADIPOR dimers
Evidence (PubMed): 26578976, 12878598, 12802337
Follows, from another pathway: Expression of Adiponectin (in Transcriptional regulation of white adipocyte differentiation)

Participating genes (8): ADIPOQ, ADIPOR1, ADIPOR2, MLXIPL, PRKAA2, PRKAB2, PRKAG2, STK11